Text mining of the figure suggests these Homo sapiens genes: GSK3B, CTNNB1, MTOR, TFEB, SOX17
Text mining of the figure suggests these Mus musculus genes: Gsk3b, Ctnnb1, Mtor, Tfeb, Ie, Sox17

Caption: Model depicting how AMPK regulates cell fate decisions through lysosome-dependent control of Wnt signaling. (A) In wild-type cells, AMPK inhibition of mTOR allows sufficient levels of Tfeb to enter the nucleus and transcriptionally up-regulate endolysosomes. This organelle system is required for optimal signaling through the canonical Wnt pathway through its ability to sequester the GSK3β-containing DC, freeing β-catenin from degradation. Active β-catenin then translocates into the nucleus to induce target genes, many of which are important mediators of endodermal differentiation, including Sox17. (B) In AMPK double-knockout cells, increased mTOR signaling blunts Tfeb activity, leading to a defective endolysosomal compartment. As a result, DC inhibition of β-catenin remains intact even in the presence of Wnt, preventing robust activation of endodermal genes.
Paper: AMPK governs lineage specification through Tfeb-dependent regulation of lysosomes. Nathan P. Young, et al. Genes Dev. 2016 Mar 1;30(5):535-552. PMC4782048, F7
Pathway figure: Model depicting how AMPK regulates cell fate decisions through lysosome-dependent control of Wnt signaling
